Kinetic measurements of one enzymatic reaction
Wolinella succinogenes: With other acceptors (EC 1.8.99), mccA (Q7MSJ8). Source: The octahaem MccA is a haem c-copper sulfite reductase (PMID 25642962).
  - forward direction; cofactor Heme, Cu+; recombinant; pH 7, 29.85 °C; concentration(unknown compound) 0.0008 mg/ml, kcat/Km(Sulfite) 3.44e+06 M^-1 s^-1, concentration(Sulfite) 5e-06 to 0.001 M, Km(Sulfite) 4.39e-05 ± 2.3e-06 M, concentration(Reduced acceptor) 0.0004 M, kcat 200.6 s^-1, Vmax 0.002522 ± 8.333e-06 mol s^-1 g^-1
  - forward direction; cofactor Heme, Cu+; recombinant; pH 7, 29.85 °C; kcat/Km(Sulfite) 1.55e+06 M^-1 s^-1, Vmax 0.001197 ± 8.333e-06 mol s^-1 g^-1, Km(Sulfite) 6.39e-05 ± 9.4e-06 M, concentration(Reduced acceptor) 0.0004 M, concentration(Sulfite) 5e-06 to 0.001 M, concentration(unknown compound) 0.0011 mg/ml, kcat 99.5 s^-1

Reaction: H+ + Sulfite + Reduced acceptor + Protein dithiol <-> H2O + Hydrogen sulfide + Acceptor + Protein disulfide (SABIO-RK)